Curated chemical-gene interactions, Comparative Toxicogenomics Database
Organism: Gobiocypris rarus

The compound results in increased expression of mRNA:
- DRE-MIR-103, DRE-MIR-143-1, DRE-MIR-148, DRE-MIR-19B, DRE-MIR-724, MIR101A, MIR107, MIR107B, MIR10C, MIR10D, MIR135B, MIR1388, MIR140, MIR144, MIR152, MIR16A, MIR16B, MIR182, MIR192, MIR19A, MIR19D, MIR202, MIR20B, MIR222, MIR25, MIR27A, MIR30A, MIR30E-2, MIR31, MIR34B, MIR363, MIR456, MIRLET7E, MIRLET7F, MIRLET7I (PMID 30176492)
- FGF17 (PMID 26552522)

The compound results in decreased expression of mRNA:
- DRE-MIR-138, DRE-MIR-153A, DRE-MIR-216A, DRE-MIR-216B, DRE-MIR-727, DRE-MIR-731, MIR125C, MIR142A, MIR142B, MIR144, MIR153C, MIR1788, MIR194B, MIR19A, MIR203B, MIR205, MIR20A, MIR212, MIR2187, MIR22B, MIR27D, MIR301B, MIR30A, MIR429, MIR460, MIR725 (PMID 30176492)
- FGF11A, FGF2, FGF22, FGFR4, NGFRA, NTF3, NTRK1, NTRK2 (PMID 26552522)

The compound results in increased activity of protein:
- GCK (PMID 30176492)

Effects on cell and tissue processes:
- the compound results in increased apoptotic chromosome condensation, in Liver (PMID 30176492)

Compound: tris(1,3-dichloro-2-propyl)phosphate (MeSH C016805)
